# physostigmine
Type: natural product, approved drug

Targets:
- acetylcholinesterase (Yt blood group) [ACHE] (inhibitor, inhibition, family selective; pIC50 7.6-7.8; human; PMID 16570913)
- butyrylcholinesterase [BCHE] (inhibitor, inhibition, family selective; pIC50 7.6-7.8; human; PMID 16570913)